Pathway: UMP biosynthesis via de novo pathway
Organism: Candida albicans (strain SC5314 / ATCC MYA-2876) (Yeast)

Class: Pyrimidine metabolism

Sub-pathway: orotate from (S)-dihydroorotate (quinone route)
Step 1 of 1: Dihydroorotate dehydrogenase (quinone), mitochondrial, gene URA9 (CAALFM_C109720WA), UniProt Q874I4, EC 1.3.5.2
  (S)-dihydroorotate + a quinone => orotate + a quinol [RHEA:30187] PMID:16774642
  ubiquinone-6 + (S)-dihydroorotate => ubiquinol-6 + orotate [RHEA:87215] PMID:16774642
  Cofactors: FMN
  Regulation: Inhibited by the dianisidine derivative redoxal and by brequinar.
  Location: Mitochondrion inner membrane; Single-pass membrane protein
  Function: In the de novo pyrimidine biosynthesis pathway, catalyzes the stereospecific oxidation of (S)-dihydroorotate to orotate with reduction of flavin and the transfer of electrons to ubiquinone-6, which is part of the respiratory chain. Does not use fumarate and NAD as electron acceptors.

Sub-pathway: UMP from orotate
Step 2 of 2: Orotidine 5'-phosphate decarboxylase, gene URA3 (CAALFM_C301350CA), UniProt P13649, EC 4.1.1.23
  orotidine 5'-phosphate + H(+) = UMP + CO2 [RHEA:11596]
